A drug

Properties:
Formula: C19H25N5O4
Exact mass: 387.1907
Mol weight: 387.43

Efficacy:
Antidysuria, Antihypertensive, alpha1-Adrenergic receptor antagonist

Targets:
ADRA1

Pathways of the targets:
cGMP-PKG signaling pathway (hsa04022)
Neuroactive ligand-receptor interaction (hsa04080)
Vascular smooth muscle contraction (hsa04270)

Class:
Cardiovascular agent
DG01466  Adrenergic receptor antagonist
DG01465  alpha-Adrenergic receptor antagonist
DG01457  alpha1-Adrenergic receptor antagonist
DG03231  Antihypertensive

This drug is Terazosin (INN).
KEGG drug D08569
Also called: Terazosabb (TN)

Classification:
Anatomical Therapeutic Chemical (ATC) classification > G GENITO URINARY SYSTEM AND SEX HORMONES > G04 UROLOGICALS > G04C DRUGS USED IN BENIGN PROSTATIC HYPERTROPHY > G04CA Alpha-adrenoreceptor antagonists > G04CA03 Terazosin
Drug groups > Cardiovascular agent > DG01466  Adrenergic receptor antagonist > DG01465  alpha-Adrenergic receptor antagonist > DG01457  alpha1-Adrenergic receptor antagonist > DG00491  Terazosin
Drug groups > Cardiovascular agent > DG03231  Antihypertensive > DG00491  Terazosin
Target-based classification of drugs > G Protein-coupled receptors > Rhodopsin family > Adrenaline > ADRA1

Comment:
Prazosin derivative
Same as: C07127
ATC code: G04CA03
Chemical structure group: DG00491
Product (DG00491): D00610<JP/US> D11585<US>

Cross-references:
CAS: 63590-64-7
PubChem: 96025253
ChEBI: 9445
LigandBox: D08569
J-GLOBAL: J19.669J
